unm_tu259 (ZFIN:ZDB-GENE-070117-405)
Organism: Danio rerio
Type: Gene Ontology causal activity model

Annotated activities:
- ZDB-GENE-070117-405 acts causally upstream of or within chondrocyte development [PMID 9007254]